CTP biosynthesis via de novo pathway in Paraburkholderia phymatum (strain DSM 17167 / CIP 108236 / LMG 21445 / STM815) (Burkholderia phymatum)

Class: Pyrimidine metabolism

Sub-pathway: CTP from UDP
Step 2 of 2: CTP synthase, gene pyrG (Bphy_1441), UniProt B2JIX2, EC 6.3.4.2
  UTP + L-glutamine + ATP + H2O = CTP + L-glutamate + ADP + phosphate + 2 H(+) [RHEA:26426]
  L-glutamine + H2O = L-glutamate + NH4(+) [RHEA:15889]
  UTP + NH4(+) + ATP = CTP + ADP + phosphate + 2 H(+) [RHEA:16597]
  Regulation: Allosterically activated by GTP, when glutamine is the substrate; GTP has no effect on the reaction when ammonia is the substrate. The allosteric effector GTP functions by stabilizing the protein conformation that binds the tetrahedral intermediate(s) formed during glutamine hydrolysis. Inhibited by the product CTP, via allosteric rather than competitive inhibition.
  Evidence for the pathway: by sequence model
